Reaction: 3-amino-5-hydroxybenzoyl-[chaxamycin PKS] + diphosphate + AMP = a holo acp domain within a [polyketide synthase] + ATP + 3-amino-5-hydroxybenzoate
Mass and charge balanced.
Compounds:
- 3-amino-5-hydroxybenzoyl-[chaxamycin PKS] (MNXM1089665; metacycM:Amino-Hydroxybenzoyl-Chaxamycin-PKS), C21H30N4O10PS*2, charge -1, SMILES [*]N[C@@H](COP(=O)([O-])OCC(C)(C)[C@@H](O)C(=O)NCCC(=O)NCCSC(=O)C1=CC(O)=CC(N)=C1)C([*])=O
- diphosphate (MNXM11; chebi:33019), HO7P2, charge -3, SMILES [H]OP(=O)([O-])OP(=O)([O-])[O-]
- AMP (MNXM728294; chebi:456215), C10H12N5O7P, charge -2, SMILES NC1=NC=NC2=C1N=CN2[C@@H]1O[C@H](COP(=O)([O-])[O-])[C@@H](O)[C@H]1O
- a holo acp domain within a [polyketide synthase] (MNXM3339; metacycM:Polyketide-ACP-Proteins), C14H25N3O8PS*2, charge -1, SMILES [*]N[C@@H](COP(=O)([O-])OCC(C)(C)[C@@H](O)C(=O)NCCC(=O)NCCS)C([*])=O
- ATP (MNXM3; chebi:30616), C10H12N5O13P3, charge -4, SMILES NC1=NC=NC2=C1N=CN2[C@@H]1O[C@H](COP(=O)([O-])OP(=O)([O-])OP(=O)([O-])[O-])[C@@H](O)[C@H]1O
- 3-amino-5-hydroxybenzoate (MNXM6786; chebi:71959), C7H6NO3, charge -1, SMILES NC1=CC(O)=CC(C(=O)[O-])=C1

The same reaction in each source database:
- MetaCyc: 3-amino-5-hydroxybenzoate + ATP + a holo acp domain within a [polyketide synthase] => 3-amino-5-hydroxybenzoyl-[chaxamycin PKS] + AMP + diphosphate

Names: 3-amino-5-hydroxybenzoate--[acyl-carrier protein] ligase
EC numbers: 6.2.1.74 (3-amino-5-hydroxybenzoate--[acyl-carrier protein] ligase)
Source identifiers: MetaCyc RXN-20291
MetaNetX MNXR164711
